Aclacinomycin biosynthesis: steps and enzymes across species

Class: Antibiotic biosynthesis. Curated in 4 organisms.

Members:
- Aklanonic acid methyltransferase DnrC (EC 2.1.1.288), 1 protein: aklanonate + S-adenosyl-L-methionine = methyl aklanonate + S-adenosyl-L-homocysteine
- Aklanonic acid methyl ester cyclase DnrD (EC 5.5.1.23), 1 protein: methyl aklanonate = aklaviketone
- Anthracycline acyl carrier protein DpsG, 1 protein
- Anthracycline acyl carrier protein DauA, 1 protein
- Aklanonic acid methyltransferase DauC (EC 2.1.1.288), 1 protein: aklanonate + S-adenosyl-L-methionine = methyl aklanonate + S-adenosyl-L-homocysteine
- Aklanonic acid methyl ester cyclase DauD (EC 5.5.1.23), 1 protein: methyl aklanonate = aklaviketone
- Aklaviketone reductase DauE (EC 1.1.1.362), 1 protein: aklavinone + NADP(+) = aklaviketone + NADPH + 2 H(+)
- Aklanonic acid methyl ester cyclase AcmA (EC 5.5.1.23), 1 protein: methyl aklanonate = aklaviketone
- Aclacinomycin 10-hydroxylase RdmB (EC 4.1.1.-, 2.1.1.-), 1 protein: 15-demethylaclacinomycin T + AH2 + O2 = 10-decarboxymethylaclacinomycin T + A + CO2 + H2O; 10-carboxy-13-deoxycarminomycin + AH2 + O2 + H(+) = 10-hydroxy-13-deoxycarminomycin + A + CO2 + H2O; 10-hydroxy-13-deoxycarminomycin + S-adenosyl-L-methionine = 10-hydroxy-13-deoxydaunorubicin + S-adenosyl-L-homocysteine + H(+)
- Aclacinomycin methylesterase RdmC (EC 3.1.1.95), 1 protein: aclacinomycin T + H2O = 15-demethylaclacinomycin T + methanol
